Curated chemical-gene interactions, Comparative Toxicogenomics Database
Organism: organism not stated

The compound results in decreased activity of protein:
- NQO1 (PMID 21613233)

Compound: Phenindione (MeSH D010630)
